pinobanksin biosynthesis

Source: MetaCyc pathway diagram

Identifier: PWY-5059

Processes:
1. (E)-cinnamoyl-CoA + 3 H+ + 3 malonyl-CoA => pinocembrin chalcone + 3 CO2 + 4 coenzyme A
   catalysed by: chalcone synthase; pinocembrin chalcone synthase (inhibited by pinosylvin, (2S)-pinocembrin)
2. pinocembrin chalcone => (2S)-pinocembrin + H+
   catalysed by: chalcone isomerase I; chalcone isomerase II
3. (2S)-pinocembrin + O2 + 2-oxoglutarate => CO2 + succinate + (+)-pinobanksin
   catalysed by: flavanone 3β-hydroxylase
4. (2S)-pinocembrin + SAM => pinostrobin + SAH
